A KEGG ortholog group

Reactions catalysed
- L-Cysteine + H2O <=> Hydrogen sulfide + Pyruvate + Ammonia (R00782)
- L-Cystathionine + H2O <=> L-Cysteine + Ammonia + 2-Oxobutanoate (R01001)
- L-Homocysteine + H2O <=> Hydrogen sulfide + Ammonia + 2-Oxobutanoate (R01283)
- L-Cystine + H2O <=> Pyruvate + Ammonia + Thiocysteine (R02408)

Pathways
- Glycine, serine and threonine metabolism (map00260)
- Cysteine and methionine metabolism (map00270)
- One carbon pool by folate (map00670)
- Sulfur metabolism (map00920)
- Metabolic pathways (map01100)
- Biosynthesis of secondary metabolites (map01110)
- Biosynthesis of amino acids (map01230)

Modules
- Cysteine biosynthesis, methionine => cysteine (M00609)

Functional classification
- Enzymes > 4. Lyases > 4.4  Carbon-sulfur lyases > 4.4.1  Carbon-sulfur lyases (only sub-subclass identified to date) > 4.4.1.1  cystathionine gamma-lyase
- Enzymes > 4. Lyases > 4.4  Carbon-sulfur lyases > 4.4.1  Carbon-sulfur lyases (only sub-subclass identified to date) > 4.4.1.2  homocysteine desulfhydrase

The ortholog described above: cystathionine gamma-lyase / homocysteine desulfhydrase
KEGG ortholog K17217
Symbol: mccB
EC: 4.4.1.1, 4.4.1.2

Genes in model organisms
- Bacillus subtilis subsp. subtilis 168: yrhB

Cross-references
- COG: COG0626
- GO: 0004123 0047982

References
- Hullo MF et al. Conversion of methionine to cysteine in Bacillus subtilis and its regulation. J Bacteriol 189:187-97 (2007) doi:10.1128/JB.01273-06
